Cobalamin regulon
Edwardsiella tarda EIB202, RegPrecise 3

Biological process: Cobalamin biosynthesis
Effector: Adenosylcobalamin
Regulator family: RF00174
Regulog: Cobalamin - Enterobacteriales
Regulator type: RNA regulatory element
Size: 19 genes in 2 operons
Method: comparative genomics reconstruction; positions are relative to the first gene's start codon

Regulated operons:
- cbiP-cobT. Element: GCACCCGCAGGTGCA... at -369 (score 93.5). Genes: cbiP (ETAE_1848): Cobyric acid synthase; cobT (ETAE_1847): Nicotinate-nucleotide--dimethylbenzimidazole phosphoribosyltransferase (EC 2.4.2.21).
- cbiA-cbiB-cbiC-cbiD-cbiE-cbiT-cbiF-cbiG-cbiH-cbiJ-cbiK-cbiL-cbiM-cbiN-cbiQ-cbiOP-cobU. Element: ACCATGTAATAAGCC... at -273 (score 93.7). Genes: cbiA (ETAE_2004): Cobyrinic acid A,C-diamide synthase; cbiB (ETAE_2003): Adenosylcobinamide-phosphate synthase; cbiC (ETAE_2002): Cobalt-precorrin-8x methylmutase (EC 5.4.1.2); cbiD (ETAE_2001): Cobalt-precorrin-6 synthase, anaerobic; cbiE (ETAE_2000): Cobalt-precorrin-6y C5-methyltransferase (EC 2.1.1.-); cbiT (ETAE_1999): Cobalt-precorrin-6y C15-methyltransferase [decarboxylating] (EC 2.1.1.-); cbiF (ETAE_1998): Cobalt-precorrin-4 C11-methyltransferase (EC 2.1.1.133); cbiG (ETAE_1997): Cobalamin biosynthesis protein CbiG; cbiH (ETAE_1996): Cobalt-precorrin-3b C17-methyltransferase; cbiJ (ETAE_1995): Cobalt-precorrin-6x reductase (EC 1.3.1.54); cbiK (ETAE_1994): Sirohydrochlorin cobaltochelatase CbiK (EC 4.99.1.3); cbiL (ETAE_1993): Cobalt-precorrin-2 C20-methyltransferase (EC 2.1.1.130); cbiM (ETAE_1992): Substrate-specific component CbiM of cobalt ECF transporter; cbiN (ETAE_1991): Additional substrate-specific component CbiN of cobalt ECF transporter; cbiQ (ETAE_1990): Transmembrane component CbiQ of energizing module of cobalt ECF transporter; cbiOP (ETAE_1989): ATPase component CbiO of energizing module of cobalt ECF transporter / Cobyric acid synthase; cobU (ETAE_1988): Adenosylcobinamide-phosphate guanylyltransferase (EC 2.7.7.62).
